CACNA1S
Organism: Homo sapiens

Complexes listed under this subunit:
1. CACNA1S x6, STAC2 x6 [PDB; PDB:6b27]